Oxylipin biosynthesis in Plasmodiophora brassicae (Clubroot disease agent)

Class: Lipid metabolism

Member: Mitochondrial hydroperoxide bicyclase CYP50918A1, gene CYP50918A1, UniProt A0A0G4IRM5, EC 4.2.1.-
  (13S)-hydroperoxy-(9Z,11E,15Z)-octadecatrienoate => plasmodiophorol A [RHEA:75603] PMID:34450267
  (13S)-hydroperoxy-(9Z,11E,15Z)-octadecatrienoate => plasmodiophorol B [RHEA:75607] PMID:34450267
  Cofactors: heme
  Location: Mitochondrion
  Function: Cytochrome P450 hydroperoxide bicyclase involved in the metabolism of oxylipins natural products such as egregiachlorides, hybridalactone, ecklonialactones and related bicyclic oxylipins (PubMed:34450267). Isomerizes the hydroperoxides into epoxyalcohols via epoxyallylic radical (PubMed:34450267). Can use alpha-linolenic 13-hydroperoxide ((9Z,11E,13S,15Z)-13-hydroperoxy-9,11,15-octadecatrienoic, 13-HPOT) as preferred substrate to produce the heterobicyclic oxylipins plasmodiophorol A (6-oxabicyclo[3.1.0]hexane) and plasmodiophorol B (2-oxabicyclo[2.2.1]heptane) at the ratio 12:1 and a minor product plasmodiophorol C (cyclopentanediol) formed through the hydrolysis of plasmodiophorols A and B and, to a lower extent, active with linoleic acid 13-hydroperoxide ((9Z,11E,13S)-13-hydroperoxy-9,11-octadecadienoic, 13-HPOD), linoleic acid 9-hydroperoxide ((9S,10E,12Z)-9-hydroperoxy-10,12-octadecadienoic, 9-HPOD) and alpha-linolenic 9-hydroperoxide ((9S,10E,12Z,15Z)-9-hydroperoxy-10,12,15-octadecatrienoic, 9-HPOT) (PubMed:34450267).
  Evidence for the pathway: experimental (PMID:34450267)
